Pathway: peptidoglycan recycling
Organism: Chelativorans sp. (strain BNC1)

Class: Cell wall biogenesis

Member: Anhydro-N-acetylmuramic acid kinase, gene anmK (Meso_2866), UniProt Q11ED3, EC 2.7.1.170
  1,6-anhydro-N-acetyl-beta-muramate + ATP + H2O = N-acetyl-D-muramate 6-phosphate + ADP + H(+) [RHEA:24952]
  Function: Catalyzes the specific phosphorylation of 1,6-anhydro-N-acetylmuramic acid (anhMurNAc) with the simultaneous cleavage of the 1,6-anhydro ring, generating MurNAc-6-P. Is required for the utilization of anhMurNAc either imported from the medium or derived from its own cell wall murein, and thus plays a role in cell wall recycling.
  Evidence for the pathway: by sequence model
